NRG1 (Homo sapiens): relations recorded in PhosphoSitePlus

NRG1 has its phosphorylation controlled by PRKCD [PMID 23720309].